DNA repair protein complementing XP-C cells (gene XPC, UniProt Q01831, HMDBP12797); also called Xeroderma pigmentosum group C-complementing protein, p125

Organism: Homo sapiens
Specific function: Involved in global genome nucleotide excision repair (GG-NER) by acting as damage sensing and DNA-binding factor component of the XPC complex (PubMed:10734143, PubMed:19609301, PubMed:20649465, PubMed:9734359, PubMed:10873465, PubMed:12509299, PubMed:12547395, PubMed:19941824, PubMed:20028083, PubMed:20798892). Has only a low DNA repair activity by itself which is stimulated by RAD23B and RAD23A. Has a preference to bind DNA containing a short single-stranded segment but not to damaged oligonucleotides (PubMed:10734143, PubMed:19609301, PubMed:20649465). This feature is proposed to be related to a dynamic sensor function: XPC can rapidly screen duplex DNA for non-hydrogen-bonded bases by forming a transient nucleoprotein intermediate complex which matures into a stable recognition complex through an intrinsic single-stranded DNA-binding activity (PubMed:10734143, PubMed:19609301, PubMed:20649465). The XPC complex is proposed to represent the first factor bound at the sites of DNA damage and together with other core recognition factors, XPA, RPA and the TFIIH complex, is part of the pre-incision (or initial recognition) complex (PubMed:9734359, PubMed:10873465, PubMed:12509299, PubMed:12547395, PubMed:19941824, PubMed:20028083, PubMed:20798892). The XPC complex recognizes a wide spectrum of damaged DNA characterized by distortions of the DNA helix such as single-stranded loops, mismatched bubbles or single-stranded overhangs (PubMed:9734359, PubMed:10873465, PubMed:12509299, PubMed:12547395, PubMed:19941824, PubMed:20028083, PubMed:20798892). The orientation of XPC complex binding appears to be crucial for inducing a productive NER (PubMed:9734359, PubMed:10873465, PubMed:12509299, PubMed:12547395, PubMed:19941824, PubMed:20028083, PubMed:20798892). XPC complex is proposed to recognize and to interact with unpaired bases on the undamaged DNA strand which is followed by recruitment of the TFIIH complex and subsequent scanning for lesions in the opposite strand in a 5'-to-3' direction by the NER machinery (PubMed:9734359, PubMed:10873465, PubMed:12509299, PubMed:12547395, PubMed:19941824, PubMed:20028083, PubMed:20798892). Cyclobutane pyrimidine dimers (CPDs) which are formed upon UV-induced DNA damage esacpe detection by the XPC complex due to a low degree of structural perurbation. Instead they are detected by the UV-DDB complex which in turn recruits and cooperates with the XPC complex in the respective DNA repair (PubMed:9734359, PubMed:10873465, PubMed:12509299, PubMed:12547395, PubMed:19941824, PubMed:20028083, PubMed:20798892). In vitro, the XPC:RAD23B dimer is sufficient to initiate NER; it preferentially binds to cisplatin and UV-damaged double-stranded DNA and also binds to a variety of chemically and structurally diverse DNA adducts (PubMed:20028083). XPC:RAD23B contacts DNA both 5' and 3' of a cisplatin lesion with a preference for the 5' side. XPC:RAD23B induces a bend in DNA upon binding. XPC:RAD23B stimulates the activity of DNA glycosylases TDG and SMUG1 (PubMed:20028083).In absence of DNA repair, the XPC complex also acts as a transcription coactivator: XPC interacts with the DNA-binding transcription factor E2F1 at a subset of promoters to recruit KAT2A and histone acetyltransferase complexes (HAT) (PubMed:29973595, PubMed:31527837). KAT2A recruitment specifically promotes acetylation of histone variant H2A.Z.1/H2A.Z, but not H2A.Z.2/H2A.V, thereby promoting expression of target genes (PubMed:31527837).
Domains: BHD_1 (PF10403), BHD_2 (PF10404), BHD_3 (PF10405), Rad4 (PF03835)

Associated metabolites:
Cyclobutane

Pathways:
Nucleotide excision repair (map03420)

Gene Ontology:
Biological process: regulation of mitotic cell cycle phase transition; intra-S DNA damage checkpoint; UV-damage excision repair, DNA incision; mismatch repair; nucleotide-excision repair, preincision complex assembly; nucleotide-excision repair, DNA damage recognition; global genome nucleotide-excision repair; response to auditory stimulus; pyrimidine dimer repair by nucleotide-excision repair; nucleotide-excision repair, DNA duplex unwinding; UV-damage excision repair; response to UV-B; response to drug; positive regulation of transcription, DNA-dependent; DNA repair; nucleotide-excision repair
Cellular component: cytoplasm; nucleolus; intracellular membrane-bounded organelle; nucleoplasm; mitochondrion; nucleotide-excision repair factor 2 complex; nucleus; nucleotide-excision repair complex; cytosol; XPC complex; site of DNA damage; plasma membrane
Molecular function: transcription coactivator activity; heteroduplex DNA loop binding; bubble DNA binding; single-stranded DNA binding; protein-containing complex binding; damaged DNA binding

References:
PMID 14702039, PMID 15489334, PMID 18669648, PMID 19690332, PMID 17081983, PMID 17525332, PMID 17487921, PMID 18220336, PMID 16641997, PMID 18318008, PMID 16533048, PMID 16627479, PMID 10447254, PMID 20068231, PMID 15882621, PMID 23186163, PMID 24275569, PMID 28112733, PMID 21406692, PMID 25772364, PMID 25755297, PMID 8168482, PMID 9372924, PMID 9734359, PMID 11279143, PMID 12509299, PMID 12509233, PMID 12547395, PMID 15964821, PMID 19941824, PMID 20028083, PMID 20798892, PMID 12177305, PMID 24722188, PMID 1522891, PMID 1461286, PMID 8692695, PMID 10734143, PMID 12505994, PMID 17682058, PMID 17355181, PMID 18682493, PMID 19609301, PMID 20649465, PMID 23751493, PMID 29973595, PMID 31527837, PMID 17897675, PMID 8298653, PMID 10766188